Regulon: CTRG_04352 regulon
Species: Candida tropicalis MYA 3404
Database: YEASTRACT+
Systematic name: CTRG_04352
Product: Sko1p
Targets: 1 genes: 0 with DNA binding evidence, 1 with expression evidence, 0 with both
Sign: positive means that the factor raises the gene's expression

RT-PCR - wt vs TF mutant (indirect evidence; PMID 29030879). Strain MYA-3404. Condition: Lee's GlcNAc medium (pH 6.8),  25.C. Genes negatively regulated (1):
CTRG_03345
